PLOD1 (Homo sapiens): relations recorded in KEGG
Pathway Commons derived these pairs by rule from the database's reactions. Any PMIDs belong to those reactions, and may not test the pair.

PLOD1 catalyses a step that follows the step catalysed by ABAT; AGXT; BCAT2; DLD; DLST; GLUD2; GOT2; IDH1 [PMID 319948, 894284, 3003502, 4436326, 5114531, 10521434]; IDH2 [PMID 319948, 894284, 3003502, 4436326, 5114531]; IDH3A; IDH3B; IDH3G; IL4I1; KYAT1 [PMID 8908429, 10559215, 10756023]; NIT2; OAT; OGDH; OGDHL; P4HA1; P4HA2; P4HA3; PSAT1 [PMID 12633500]; TAT.
PLOD1 catalyses a step that precedes the step catalysed by ALDH5A1; DHODH; OXCT2; P4HA1; P4HA2; P4HA3; SDHA; SUCLA2; SUCLG1; SUCLG2.